photorespiration I (MetaCyc pathway; reactions matched in BKMS-react)

- hydroxyphenylpyruvate reductase (EC 1.1.1.237) [Escherichia coli K-12 hcxB]; glyoxylate reductase (EC 1.1.1.26) [Saccharomyces cerevisiae S288C GOR1]; L-lactate dehydrogenase (EC 1.1.1.27) [Homo sapiens LDHAL6A, LDHAL6B, LDHA, LDHB, LDHC; Mus musculus Ldha, Ldhb, Ldhc; Bacillus subtilis subsp. subtilis str. 168 ldh]; D-lactate dehydrogenase (EC 1.1.1.28) [Escherichia coli K-12 ldhA]; glycerate dehydrogenase (EC 1.1.1.29) [Arabidopsis thaliana HPR]; L-serine 3-dehydrogenase (NAD+) (EC 1.1.1.387); 2-hydroxy-3-oxopropionate reductase (EC 1.1.1.60) [Escherichia coli K-12 garR, glxR]; glyoxylate reductase (NADP+) (EC 1.1.1.79) [Homo sapiens GRHPR; Mus musculus Grhpr; Saccharomyces cerevisiae S288C GOR1; Escherichia coli K-12 ghrA, ghrB; Arabidopsis thaliana GLYR1, GLYR2, HPR2, HPR3]; hydroxypyruvate reductase (EC 1.1.1.81) [Homo sapiens GRHPR; Mus musculus Grhpr; Saccharomyces cerevisiae S288C GOR1; Escherichia coli K-12 ghrA, ghrB; Arabidopsis thaliana HPR2, HPR3]; oxaloglycolate reductase (decarboxylating) (EC 1.1.1.92): D-glycerate + NAD+ = hydroxypyruvate + NADH + H+
   note: NADP+ (see R01392); natural substrates
   ids: KEGG R01388; MetaCyc GLYCERATE-DEHYDROGENASE-RXN,HYDROXYPYRUVATE-REDUCTASE-RXN_WOP; SABIO-RK 426,9902; BRENDA BR29292,BS188418_WOP
- glycerate 2-kinase (EC 2.7.1.165) [Escherichia coli K-12 garK]; glycerate 3-kinase (EC 2.7.1.31) [Homo sapiens GLYCTK; Mus musculus Glyctk; Escherichia coli K-12 glxK; Arabidopsis thaliana GLYK; Bacillus subtilis subsp. subtilis str. 168 glxK]: ATP + D-glycerate = ADP + 3-phospho-D-glycerate
   note: natural substrates
   ids: KEGG R01514; MetaCyc GLY3KIN-RXN; SABIO-RK 428; BRENDA BR47771,BS370516,BS396474
- alanine transaminase (EC 2.6.1.2) [Homo sapiens GPT, GPT2; Mus musculus Gpt, Gpt2; Saccharomyces cerevisiae S288C ALT1; Escherichia coli K-12 alaA, alaC; Arabidopsis thaliana ALAAT1, ALAAT2, GGAT1, GGAT2]; glycine transaminase (EC 2.6.1.4) [Homo sapiens AADAT; Mus musculus Aadat; Arabidopsis thaliana GGAT1, GGAT2]; branched-chain-amino-acid transaminase (EC 2.6.1.42) [Homo sapiens BCAT1, BCAT2; Mus musculus Bcat1, Bcat2; Saccharomyces cerevisiae S288C BAT1, BAT2; Escherichia coli K-12 ilvE; Arabidopsis thaliana BCAT1, BCAT2, BCAT3, BCAT5, BCAT6; Bacillus subtilis subsp. subtilis str. 168 ilvE, ilvK]; alanine-glyoxylate transaminase (EC 2.6.1.44) [Homo sapiens AGXT, AGXT2; Mus musculus Agxt, Agxt2; Saccharomyces cerevisiae S288C AGX1; Arabidopsis thaliana AGT2, AGT3, At3g08860, GGAT1, GGAT2, AGT1]; 5-aminovalerate transaminase (EC 2.6.1.48) [Escherichia coli K-12 gabT]; aromatic-amino-acid-glyoxylate transaminase (EC 2.6.1.60); kynurenine-oxoglutarate transaminase (EC 2.6.1.7) [Homo sapiens AADAT, GOT2, KYAT1, KYAT3; Mus musculus Aadat, Got2, Kyat1, Kyat3; Saccharomyces cerevisiae S288C ARO9, BNA3]: glycine + 2-oxoglutarate = glyoxylate + L-glutamate
   note: natural substrates
   ids: KEGG R00372; MetaCyc GLYCINE-AMINOTRANSFERASE-RXN; SABIO-RK 839; BRENDA BR47690
- ribulose-bisphosphate carboxylase (EC 4.1.1.39) [Arabidopsis thaliana rbcL];  (EC 1.13.11): D-Ribulose 1,5-bisphosphate + O2 = D-3-Phosphoglycerate + 2-phosphoglycolate
   note: ribulose-bisphosphate carboxylase (see R00024) also utilizes O2 instead of CO2; natural substrates
   ids: KEGG R03140; MetaCyc RXN-961; SABIO-RK 8708; BRENDA BS1442
- glutamine-pyruvate transaminase (EC 2.6.1.15); glycine-oxaloacetate transaminase (EC 2.6.1.35); glycine transaminase (EC 2.6.1.4) [Homo sapiens AADAT; Mus musculus Aadat; Arabidopsis thaliana GGAT1, GGAT2]; alanine-glyoxylate transaminase (EC 2.6.1.44) [Homo sapiens AGXT, AGXT2; Mus musculus Agxt, Agxt2; Saccharomyces cerevisiae S288C AGX1; Arabidopsis thaliana AGT2, AGT3, At3g08860, GGAT1, GGAT2, AGT1]; serine-glyoxylate transaminase (EC 2.6.1.45) [Arabidopsis thaliana AGT1]; serine-pyruvate transaminase (EC 2.6.1.51) [Homo sapiens AGXT; Mus musculus Agxt; Arabidopsis thaliana AGT1]; aromatic-amino-acid-glyoxylate transaminase (EC 2.6.1.60): L-serine + glyoxylate = 3-hydroxypyruvate + glycine
   note: natural substrates
   ids: KEGG R00588; MetaCyc SERINE--GLYOXYLATE-AMINOTRANSFERASE-RXN,SERINE-GLYOXYLATE-AMINOTRANSFERASE-RXN; SABIO-RK 987; BRENDA BR47394
- phosphoglycolate phosphatase (EC 3.1.3.18) [Homo sapiens PGP; Mus musculus Pgp; Saccharomyces cerevisiae S288C PHO13; Escherichia coli K-12 gph; Arabidopsis thaliana PGLP1A, PGLP1B, PGLP2]; acid phosphatase (EC 3.1.3.2) [Homo sapiens ACP7, ACP5, ACP1, ACP2, ACP3; Mus musculus Acp7, Acp5, Acp1, Acp2, Acp3; Saccharomyces cerevisiae S288C PHO3, PHO5, PHO11, PHO12, DIA3, LTP1; Escherichia coli K-12 aphA; Arabidopsis thaliana PAP10, PAP11, PAP12, PAP13, PAP15, PAP17, PAP18, PAP19, PAP20, PAP21, PAP22, PAP23]; N-acylneuraminate-9-phosphatase (EC 3.1.3.29) [Homo sapiens NANP; Mus musculus Nanp]; 2-phosphosulfolactate phosphatase (EC 3.1.3.71) [Bacillus subtilis subsp. subtilis str. 168 comB]; Bisphosphoglycerate mutase (EC 5.4.2.4) [Homo sapiens PGAM1, PGAM2, PGAM4, BPGM; Mus musculus Pgam1, Pgam2, Bpgm]: 2-Phosphoglycolate + H2O = glycolate + phosphate
   note: natural substrates
   ids: KEGG R01334; MetaCyc GPH-RXN; SABIO-RK 433; BRENDA BR6356
- glycine hydroxymethyltransferase (EC 2.1.2.1) [Homo sapiens SHMT1, SHMT2; Mus musculus Shmt1, Shmt2; Saccharomyces cerevisiae S288C SHM2, SHM1; Escherichia coli K-12 glyA; Arabidopsis thaliana SHM4, SHM5, SHM6, SHM7, SHM1, SHM2, SHM3; Bacillus subtilis subsp. subtilis str. 168 glyA]: 5,10-methylenetetrahydrofolate + glycine + H2O = tetrahydrofolate + L-serine
   note: natural substrates
   ids: KEGG R00945; MetaCyc GLYOHMETRANS-RXN; SABIO-RK 95; BRENDA BR40573
- aminomethyltransferase (EC 2.1.2.10) [Homo sapiens AMT; Mus musculus Amt; Saccharomyces cerevisiae S288C GCV1; Escherichia coli K-12 gcvT; Arabidopsis thaliana GDCST; Bacillus subtilis subsp. subtilis str. 168 gcvT]; glycine cleavage system (EC 1.4.1.27); glycine dehydrogenase (aminomethyl-transferring) (EC 1.4.4.2) [Homo sapiens GLDC; Mus musculus Gldc; Saccharomyces cerevisiae S288C GCV2; Escherichia coli K-12 gcvP; Arabidopsis thaliana GLDP1, GLDP2; Bacillus subtilis subsp. subtilis str. 168 gcvPA, gcvPB]: glycine + tetrahydrofolate + NAD+ = 5,10-methylenetetrahydrofolate + NH3 + CO2 + NADH
   note: multienzyme system   multi-step reaction (see R03425+R04125+R03815); Degradation of glycine to ammonia, CO2 and a C1 unit.; natural substrates, multi-step reaction
   ids: KEGG R01221; MetaCyc GCVMULTI-RXN; SABIO-RK 1451; BRENDA BR53167
- alcohol oxidase (EC 1.1.3.13); (S)-2-hydroxy-acid oxidase (EC 1.1.3.15) [Homo sapiens HAO1, HAO2; Mus musculus Hao1, Hao2; Arabidopsis thaliana GLO1, GLO2, GLO5, GLO4, GLO3]: glycolate + O2 = glyoxylate + H2O2
   note: natural substrates
   ids: KEGG R00475; MetaCyc RXN-969; SABIO-RK 907; BRENDA BS257485
Gene names in square brackets are Swiss-Prot proteins with that EC number.